PDCD6 (Homo sapiens): relations recorded in Comparative Toxicogenomics Database
Pathway Commons computed the links between genes from records about chemicals. Many just mean that two genes share a chemical or a treatment in the cited papers.

PDCD6 has its expression controlled by FGF2 [PMID 37664457]; NOG [PMID 27188386].
PDCD6 has its state changed by AQP7 [PMID 11972053, 32406909]; AQP9 [PMID 11972053, 19341753, 32406909]; AS3MT [PMID 28537708, 32406909]; CTSL [PMID 23968587, 32406909]; GSTO1 [PMID 16930657, 32406909]; PNP [PMID 12928150, 19248796, 32406909]; SLCO1B1 [PMID 16479312, 32406909].
PDCD6 is affected by 2,4-dibromophenyl 2,4,6-tribromophenyl ether [PMID 31675489]; Aflatoxin B2 alpha [PMID 30157460]; CGP 52608 [PMID 28238834]; Delta(9)-tetrahydrocannabinol [PMID 32103029]; aflatoxin B1 [PMID 27153756, 30157460]; arsenite(3-) [PMID 32406909]; benzo[a]pyrene [PMID 27901495, 30157460, 31255691]; benzo[a]pyrene diol epoxide I [PMID 20018196, 20382639]; benzo[e]pyrene [PMID 30157460]; bisphenol A [PMID 28641223, 31601247, 33376534, 34186270, 37567409]; cyclosporin A [PMID 27989131]; dibenzo[a,l]pyrene [PMID 25908611, 31255691]; diethylstilbestrol [PMID 15766595]; dorsomorphin [PMID 27188386]; fulvestrant [PMID 31601247]; glycidyl methacrylate [PMID 36641056]; ivermectin [PMID 32959892]; methapyrilene [PMID 30157460]; microcystin RR [PMID 19111056]; ouabain [PMID 18247327]; ozone [PMID 35430440]; ribonucleotide; sodium arsenite [PMID 12760830, 25879800, 28595984, 29361514]; succimer [PMID 26378955]; valproic acid [PMID 23179753, 24383497, 26272509, 27188386].
PDCD6 is affected by vanadyl sulfate [PMID 16330358].
PDCD6 is in a complex with G3BP1; RORA.